hsa-miR-550b-3p
Mus musculus, miRTarBase

Content: experimentally tested microRNA to target interactions; genes are those of the organism named

Weak evidence from HITS-CLIP聽, PMID 24038734 (1):
Runx1t1
